Protoheme biosynthesis in Salmonella choleraesuis (strain SC-B67)

Class: Porphyrin-containing compound metabolism

Sub-pathway: protoheme from protoporphyrin-IX
Step 1 of 1: Ferrochelatase, gene hemH (SCH_0531), UniProt Q57S74, EC 4.98.1.1
  heme b + 2 H(+) = protoporphyrin IX + Fe(2+) [RHEA:22584]
  Location: Cytoplasm
  Evidence for the pathway: by sequence model
